microRNA: hsa-miR-3179
Species: Homo sapiens
Database: DIANA-TarBase

Experimentally supported targets (19):
- DDI2 (DDI proteasomal shuttling factor 2)
- SWAP70 (switching B cell complex subunit SWAP70)
- MTCL2 (microtubule crosslinking factor 2)
- MDM2 (MDM2 proto-oncogene)
- LNPEP (leucyl and cystinyl aminopeptidase)
- GGA1 (golgi associated, gamma adaptin ear containing, ARF binding protein 1)
- TAPBP (TAP binding protein)
- PTP4A1 (protein tyrosine phosphatase 4A1)
- PHACTR4 (phosphatase and actin regulator 4)
- MEX3C (mex-3 RNA binding family member C)
- PIK3C2A (phosphatidylinositol-4-phosphate 3-kinase catalytic subunit type 2 alpha)
- AKAP10 (A-kinase anchoring protein 10)
- PCMTD1 (protein-L-isoaspartate (D-aspartate) O-methyltransferase domain containing 1)
- GTF3C4 (general transcription factor IIIC subunit 4)
- RNF34 (ring finger protein 34)
- HSPH1 (heat shock protein family H (Hsp110) member 1)
- MRTFA (myocardin related transcription factor A)
- GIGYF1 (GRB10 interacting GYF protein 1)
- ERH (ERH mRNA splicing and mitosis factor)
